Regulated entity: GBA
Type: protein
Organism: Homo sapiens
Identifier: P04062
Protein name: Lysosomal acid glucosylceramidase

Curated causal relations that act on it:
- ACSS2 (Acetyl-coenzyme A synthetase, cytoplasmic) increases the expression of GBA by transcriptional regulation.
  Evidence (PMID 28552616): Nucleus-Translocated ACSS2 Promotes Gene Transcription for Lysosomal Biogenesis and Autophagy A chromatin immunoprecipitation (ChIP) assay with antibodies against TFEB or ACSS2 demonstrated that glucose deprivation results in the binding of TFEB (Figure 3D) and ACSS2 (Figure 3E) to the promoter regions of CTSA, GBA, GUSB, and LAMP1 These results indicated that TFEB and ACSS2 are mutually required for their binding to the promoter regions of lysosomal genes. In line with these findings, glucose deprivation induced mRNA (Figure 3F) and protein (Figure 3G) expression for these lysosomal genes, which was largely abrogated by knockin of ACSS2 mutants
- TFE3 (Transcription factor E3) increases the expression of GBA by transcriptional regulation (indirect).
  Evidence (PMID 24448649): Overexpression of TFE3 in ARPE-19 cells increased the mRNA abundance of 16 of the 17 genes tested, including those encoding several subunits of the v-ATPase (ATP6V0B1, ATP6V0D1, ATP6V0D2, and ATP6V1C1), lysosomal transmembrane proteins (CD63, CLCN7, CLCN3, LAMP1, and MCOLN1), and lysosomal hydrolases (GAA, GBA, GLA, CTSA, CTSD, CTSF, CTSS, and HEXA) (Fig. 5A). Western blotting confirmed the increase in several lysosomal proteins including LAMP1, RagC (encoded by RRAGC), cathepsin D (encoded by CTSD), and ATP6V1C1 in TFE3-overexpressing cells (fig. S5A).
- TFEB (Transcription factor EB) increases the expression of GBA by transcriptional regulation.
  Evidence (PMID 28552616): Nucleus-Translocated ACSS2 Promotes Gene Transcription for Lysosomal Biogenesis and Autophagy A chromatin immunoprecipitation (ChIP) assay with antibodies against TFEB or ACSS2 demonstrated that glucose deprivation results in the binding of TFEB (Figure 3D) and ACSS2 (Figure 3E) to the promoter regions of CTSA, GBA, GUSB, and LAMP1 These results indicated that TFEB and ACSS2 are mutually required for their binding to the promoter regions of lysosomal genes. In line with these findings, glucose deprivation induced mRNA (Figure 3F) and protein (Figure 3G) expression for these lysosomal genes, which was largely abrogated by knockin of ACSS2 mutants